Compound: Chloroxuron
KEGG compound C19075

[Properties]
Formula: C15H15ClN2O2
Exact mass: 290.0822
Mol weight: 290.74

[Classification]
Pesticides > Obsolete pesticides > Herbicides > Phenylurea herbicides

[Cross-references]
CAS: 1982-47-4
PubChem: 124489747
